Text mining of the figure suggests these Homo sapiens genes: APP, SUCLA2, IL18, IRF6, TLR4, TNF, GZMB

Caption: Pyroptosis mechanism. Classical pathway is activated by caspase-1, it is activated by inflammasome, toxins, virus and bacterium through inflammasome; non-classical pathway is activated through caspase-4/5/11 by direct binding to LPS. After caspases’ cleavage on GSDMD or GSDME, the N-terminals translocate on cell membrane resulting in pore formation. Chemotherapy drug and TNF-α acts on caspase-3, and GSDME is activated directly by caspase-3 and GzmB or indirectly by caspase-8.
Paper: Research Progress of Pyroptosis in Alzheimer’s Disease. Weiyue Xue, et al. Front Mol Neurosci. 2022;15:872471. PMC9244792, F1
Pathway figure: Research Progress of Pyroptosis in Alzheimer’s Disease
